MNXR163303: Dagpf160181r

Reaction: Diacylglycerol(plasmodium,C16:0,C18:1) (MNXM1092765) [side 1] = Diacylglycerol(plasmodium,C16:0,C18:1) (MNXM1092765) [side 2]
Mass and charge balanced. Transport between compartments.

The same reaction in each source database:
- BiGG dag_pf_16_0_18_1_tr (Dagpf160181r): Diacylglycerol(plasmodium,C16:0,C18:1) [cytosol] = Diacylglycerol(plasmodium,C16:0,C18:1) [endoplasmic reticulum]
- BiGG dag_pf_16_0_18_1tg (Dagpf160181tg): Diacylglycerol(plasmodium,C16:0,C18:1) [Golgi] = Diacylglycerol(plasmodium,C16:0,C18:1) [cytosol]
